MNXR144854: Mannose-inositol phosphorylceramide, ceramide-1 (26C) phospholipase C

Reaction: 100 mannosylinositol-1-phosphate (MNXM61129) + 100 N-hexacosanoylsphinganine (MNXM63798) = mannose-inositol phosphorylceramide, ceramide-1 (26C), yeast-specific (MNXM8859) + 100 H2O (WATER)
Not balanced or not checked.
Compounds:
- mannosylinositol-1-phosphate (MNXM61129; chebi:139147), C12H21O14P, charge -2, SMILES O=P([O-])([O-])O[C@@H]1[C@H](O)[C@H](O)[C@@H](O)[C@H](O)[C@H]1OC1O[C@H](CO)[C@@H](O)[C@H](O)[C@@H]1O
- N-hexacosanoylsphinganine (MNXM63798; chebi:52962), C44H89NO3, charge 0, SMILES CCCCCCCCCCCCCCCCCCCCCCCCCC(=O)N[C@@H](CO)[C@H](O)CCCCCCCCCCCCCCC
- mannose-inositol phosphorylceramide, ceramide-1 (26C), yeast-specific (MNXM8859; seedM:cpd15260)
- H2O (WATER; mnx:WATER), H2O, charge 0, SMILES [H]O[H]

The same reaction in each source database:
- ModelSEED rxn13354 (Mannose-inositol phosphorylceramide, ceramide-1 (26C) phospholipase C; MIPC126PLC_SC): H2O + 0.01 mannose-inositol phosphorylceramide, ceramide-1 (26C), yeast-specific = H+ + Ceramide-1 Sphinganine:n-C26:0) + mannose-1D-myo-Inositol 1-phosphate
